Reaction: H2O + Lys-Phe-(Gly)8 <-> Lysine + Phe-(Gly)8 (SABIO-RK)

Lactococcus lactis subsp. cremoris: membrane alanyl aminopeptidase (EC 3.4.11.2), pepN (P0C2T8). Source: A study of the substrate specificity of aminopeptidase N from Lactococcus lactis subsp. cremoris Wg2 (PMID 8579823).
  - H2O + Lys-Phe-(Gly)8 => Lysine + Phe-(Gly)8; recombinant; pH 7.2, 36 °C; concentration(unknown compound) 6.667e-09 katal l^-1, Km(Lys-Phe-(Gly)8) 0.00187 M, concentration(Lys-Phe-(Gly)8) 0 to 0.001 M